Organism: Caldanaerobacter subterraneus subsp. tengcongensis (strain DSM 15242 / JCM 11007 / NBRC 100824 / MB4) (Thermoanaerobacter tengcongensis)

Sub-pathway: UDP from UMP (UMPK route)
Step 1 of 1: Uridylate kinase, gene pyrH (TTE1407), UniProt Q8RA23, EC 2.7.4.22
  UMP + ATP = UDP + ADP [RHEA:24400]
  Regulation: Inhibited by UTP.
  Location: Cytoplasm
  Function: Catalyzes the reversible phosphorylation of UMP to UDP.
  Evidence for the pathway: by sequence model

Sub-pathway: CTP from UDP
Step 2 of 2: CTP synthase, gene pyrG (TTE2609), UniProt Q8R720, EC 6.3.4.2
  UTP + L-glutamine + ATP + H2O = CTP + L-glutamate + ADP + phosphate + 2 H(+) [RHEA:26426]
  L-glutamine + H2O = L-glutamate + NH4(+) [RHEA:15889]
  UTP + NH4(+) + ATP = CTP + ADP + phosphate + 2 H(+) [RHEA:16597]
  Regulation: Allosterically activated by GTP, when glutamine is the substrate; GTP has no effect on the reaction when ammonia is the substrate. The allosteric effector GTP functions by stabilizing the protein conformation that binds the tetrahedral intermediate(s) formed during glutamine hydrolysis. Inhibited by the product CTP, via allosteric rather than competitive inhibition.
  Function: Catalyzes the ATP-dependent amination of UTP to CTP with either L-glutamine or ammonia as the source of nitrogen. Regulates intracellular CTP levels through interactions with the four ribonucleotide triphosphates.
  Evidence for the pathway: by sequence model

Pathway: CTP biosynthesis via de novo pathway (pyrimidine metabolism) in Caldanaerobacter subterraneus subsp. tengcongensis (strain DSM 15242 / JCM 11007 / NBRC 100824 / MB4) (Thermoanaerobacter tengcongensis).
